MNXR149074: decanoyl-[acp]:NAD+ trans-2-oxidoreductase

Reaction: NADH (MNXM10) + trans-Dec-2-enoyl-[acp] (MNXM733433) = decanoyl-[acyl-carrier protein] (MNXM728616) + NAD(+) (MNXM8)
Not balanced or not checked.
Compounds:
- NADH (MNXM10; chebi:57945), C21H27N7O14P2, charge -2, SMILES NC(=O)C1=CN([C@@H]2O[C@H](COP(=O)([O-])OP(=O)([O-])OC[C@H]3O[C@@H](N4C=NC5=C4N=CN=C5N)[C@H](O)[C@@H]3O)[C@@H](O)[C@H]2O)C=CC1
- trans-Dec-2-enoyl-[acp] (MNXM733433; chebi:10724), C10H17OS*, charge 0, SMILES [*]SC(=O)/C=C/CCCCCCC
- decanoyl-[acyl-carrier protein] (MNXM728616; chebi:4349), C10H19OS*, charge 0, SMILES [*]SC(=O)CCCCCCCCC
- NAD(+) (MNXM8; chebi:57540), C21H26N7O14P2, charge -1, SMILES NC(=O)C1=CC=C[N+]([C@@H]2O[C@H](COP(=O)([O-])OP(=O)([O-])OC[C@H]3O[C@@H](N4C=NC5=C4N=CN=C5N)[C@H](O)[C@@H]3O)[C@@H](O)[C@H]2O)=C1
EC numbers: 1.3.1.9 (enoyl-[acyl-carrier-protein] reductase (NADH)); 2.3.1.-

The same reaction in each source database:
- KEGG R04961 (decanoyl-[acp]:NAD+ trans-2-oxidoreductase): Decanoyl-[acp] + NAD+ <=> trans-Dec-2-enoyl-[acp] + NADH + H+
